11,12-dihydroxyabieta-8,11,13-trien-20-oate (cpd34693) in ModelSEED biochemistry

formula C20H27O4, charge -1, mass 331.431; SMILES CC(C)c1cc2c(c(O)c1O)[C@@]1(C(=O)[O-])CCCC(C)(C)[C@@H]1CC2; InChIKey QRYRORQUOLYVBU-VBKZILBWSA-M

Synonyms: 11,12-dihydroxy-13-isopropylpodocarpa-8,11,13-trien-17-oate; Salvin; carnosate; carnosic acid

MetaCyc CPD-18103; ChEBI 138943

Formed in:
- 3 O2 + 3 Reduced flavin + 11-hydroxyferruginol <=> 4 H2O + 4 H+ + 3 Flavin + 11,12-dihydroxyabieta-8,11,13-trien-20-oate (rxn45577, EC 1.14.14.61)
- 3 O2 + 11-hydroxyferruginol + 3 reduced [NADPH--hemoprotein reductase] <=> 4 H2O + 4 H+ + 11,12-dihydroxyabieta-8,11,13-trien-20-oate + 3 oxidized [NADPH--hemoprotein reductase] (rxn53893)